Pyrroloquinoline quinone biosynthesis in Bradyrhizobium diazoefficiens (strain JCM 10833 / BCRC 13528 / IAM 13628 / NBRC 14792 / USDA 110)

Class: Cofactor biosynthesis

Member: Coenzyme PQQ synthesis protein A, gene pqqA (bsr6735), UniProt Q89FG5
  Function: Required for coenzyme pyrroloquinoline quinone (PQQ) biosynthesis. PQQ is probably formed by cross-linking a specific glutamate to a specific tyrosine residue and excising these residues from the peptide (By similarity).
Member: Coenzyme PQQ synthesis protein B, gene pqqB (blr6736), UniProt Q89FG4
  Function: May be involved in the transport of PQQ or its precursor to the periplasm.
  Evidence for the pathway: by sequence model
Member: Pyrroloquinoline-quinone synthase, gene pqqC (blr6737), UniProt Q89FG3, EC 1.3.3.11
  6-(2-amino-2-carboxyethyl)-7,8-dioxo-1,2,3,4,7,8-hexahydroquinoline-2,4-dicarboxylate + 3 O2 = pyrroloquinoline quinone + 2 H2O2 + 2 H2O + H(+) [RHEA:10692]
  Function: Ring cyclization and eight-electron oxidation of 3a-(2-amino-2-carboxyethyl)-4,5-dioxo-4,5,6,7,8,9-hexahydroquinoline-7,9-dicarboxylic-acid to PQQ.
  Evidence for the pathway: by sequence model
Member: PqqA binding protein, gene pqqD (blr6738), UniProt Q89FG2
  Function: Functions as a PqqA binding protein and presents PqqA to PqqE, in the pyrroloquinoline quinone (PQQ) biosynthetic pathway.
Member: PqqA peptide cyclase, gene pqqE (blr6739), UniProt Q89FG1, EC 1.21.98.4
  [PQQ precursor protein] + S-adenosyl-L-methionine = E-Y cross-linked-[PQQ precursor protein] + 5'-deoxyadenosine + L-methionine + H(+) [RHEA:56836]
  Cofactors: [4Fe-4S] cluster
  Function: Catalyzes the cross-linking of a glutamate residue and a tyrosine residue in the PqqA protein as part of the biosynthesis of pyrroloquinoline quinone (PQQ).
  Evidence for the pathway: by sequence model
